MNXR173298: Quercitrin 3-L-rhamnohydrolase

Reaction: alpha-L-rhamnose (MNXM3536) + quercetin (MNXM620) = quercitrin (MNXM733344) + H2O (WATER)
Mass and charge balanced.
EC numbers: 3.2.1.66 (Transferred entry: 3.2.1.40)

The same reaction in each source database:
- ModelSEED rxn15336 (Quercitrin 3-L-rhamnohydrolase; R02436): H2O + Quercitrin = Quercetin + alpha-L-Rhamnose
